Category: Familial Ménière disease
Organism: Homo sapiens
Source: DisGeNet, disease

Members (123):
ADD1, ADD2, ADD3, AQP1, AQP2, AQP3, AQP4, AQP5, AQP6, AR, AVPR2, CACNA1A, CASP3, CAV1, CCL2, CCL4, CCL5, CCND1, CCR5, CD276, CD40, CD80, CD86, CGA, CHGA, COCH, CSF2, CTLA4, CXCL1, CXCL10, CXCL8, CXCL9, DEFB1, DIAPH1, DPT, DTNA, ESR1, ESR2, FAM136A, FCHO1, FCHO2, FOS, FOXP3, GJB3, GJB6, GPX1, GPX4, GPX5, HCFC1, HLA-A
HLA-B, HLA-C, HLA-DQA1, HLA-DRB1, HLA-DRB5, HSPA1A, ICAM1, IFNG, IL10, IL18, IL1A, IL1B, IL1R1, IL2RA, IL6, IRF7, KCNA1, KCNA4, KCNA5, KCNE1, KCNE3, KCNQ4, LTF, MARVELD2, MICA, MIF, MMP9, MRPS12, MTHFR, MTNR1B, MTR, MTRR, MYD88, NAGA, NDUFS2, NFKB1, NFKBIA, NOS2, NOS3, NOTCH2, NOTCH3, NPR1, NPR2, NPR3, PARP1, PON1, PON2, POU4F3, PRKCB, PTGS2
PTPN22, RELA, SEMA3D, SIK1, SLC12A2, SLC26A4, SLC8A1, SOD2, STAT3, TFB1M, TLR10, TLR2, TLR3, TLR4, TLR7, TLR8, TLR9, TNFAIP3, TNFRSF1A, TNIP1, VCAM1, VHL, WFS1